# Co-methyl-5-hydroxybenzimidazolylcobamide
KEGG compound C04665

## Properties
* Formula: C61H87CoN13O15P
* Exact mass: 1331.5514
* Mol weight: 1332.33

## Comment
* prosthetic group of some Methylcorrinoid protein

## Cross-references
* PubChem: 7248
